Pathway figure: NDRG1 inhibits oncogenic signaling pathways by down-regulating the ErbB family of receptors
Paper: Interplay of the iron-regulated metastasis suppressor NDRG1 with epidermal growth factor receptor (EGFR) and oncogenic signaling. Sharleen V. Menezes, et al. J Biol Chem. 2017 Aug 4;292(31):12772-12782. PMC5546018, F1
Candidate Homo sapiens genes, from OCR of the figure and alias matching: EGF, TGFA, NDRG1, RAC1, PAK1, STAT3, EGFR

Caption: NDRG1 inhibits oncogenic signaling pathways by down-regulating the ErbB family of receptors. Located on the cell membrane, the ErbB family of receptor tyrosine kinases consists of EGFR, HER2, HER3, and HER4. These receptors are stimulated by various ligands, including the epidermal growth factor (EGF), betacellulin (BTC), transforming growth factor α (TGFα), and neuregulin (NRG). Unlike its other family members, HER2 does not possess a ligand-binding site. The phosphorylation of the ErbB receptors leads to the activation of numerous signaling cascades, including c-Src, PI3K/Akt, and MAPK pathways. As shown, activated EGFR can stimulate Ras to recruit rapidly accelerated fibrosarcoma (Raf), which then activates mitogen-activated protein kinase kinase 1 (MEK1) and subsequently activates the extracellular signal-regulated kinase (ERK), leading to the promotion of cell migration. Interestingly, NDRG1 is able to halt this process by blocking MEK1 activation. Also contributing to the migratory capabilities of tumor cells is the c-Src pathway, which promotes Rac1 and PAK1 expression, contributing to cell migration. NDRG1 can inhibit this pathway by reducing c-Src levels and inhibit its activation. Additionally, NDRG1 is able to inhibit the PI3K/Akt pathway. These latter pathways can promote STAT3, leading to the transcription of c-Myc and cyclin D1, both of which promote cell growth and proliferation. In addition to acting on these key molecules in the above-mentioned oncogenic pathways, NDRG1 is able to inhibit EGFR, HER2, and HER3 levels and negatively regulate their activation and dimerization.
